Organism: Homo sapiens

Regulation collected from pathway and interaction resources:
- PAPPA (Pappalysin-1) activates [this gene product] [HPRD, Wang; PMID 12241545, 9751498]
- ESR1 (Estrogen receptor) activates [this gene product] [SPIKE; PMID 14605097]
- Signalling regulators without a cited paper, each inhibits [this gene product]: IGFBP5 [Wang]
- Signalling regulators without a cited paper, each activates [this gene product]: PTH [Wang]
- ESR1 (Estrogen receptor) induces transcription of [this gene product] [DoRothEA-A, ENCODE-proximal, HTRIdb, PAZAR, TFe, DoRothEA confidence A; PMID 18414489]
- FOSB+JUN complex induces transcription of [this gene product] [ExTRI, NTNU.Curated; PMID 14767471]
- FOSB+JUNB complex induces transcription of [this gene product] [ExTRI, NTNU.Curated; PMID 14767471]
- FOSB+JUND complex induces transcription of [this gene product] [ExTRI, NTNU.Curated; PMID 14767471]
- FOSL1+JUN complex induces transcription of [this gene product] [ExTRI, NTNU.Curated; PMID 14767471]
- FOSL1+JUNB complex induces transcription of [this gene product] [ExTRI, NTNU.Curated; PMID 14767471]
- FOSL1+JUND complex induces transcription of [this gene product] [ExTRI, NTNU.Curated; PMID 14767471]
- FOSL2+JUN complex induces transcription of [this gene product] [ExTRI, NTNU.Curated; PMID 14767471]
- FOSL2+JUNB complex induces transcription of [this gene product] [ExTRI, NTNU.Curated; PMID 14767471]
- FOSL2+JUND complex induces transcription of [this gene product] [ExTRI, NTNU.Curated; PMID 14767471]
- FOS+JUN complex induces transcription of [this gene product] [ExTRI, NTNU.Curated; PMID 14767471]
- FOS+JUNB complex induces transcription of [this gene product] [ExTRI, NTNU.Curated; PMID 14767471]
- FOS+JUND complex induces transcription of [this gene product] [ExTRI, NTNU.Curated; PMID 14767471]
- JUN complex induces transcription of [this gene product] [ExTRI, NTNU.Curated; PMID 14767471]
- JUN (Transcription factor Jun) induces transcription of [this gene product] [ExTRI, NTNU.Curated; PMID 14767471]
- JUNB complex induces transcription of [this gene product] [ExTRI, NTNU.Curated; PMID 14767471]
- JUNB+JUND complex induces transcription of [this gene product] [ExTRI, NTNU.Curated; PMID 14767471]
- JUND complex induces transcription of [this gene product] [ExTRI, NTNU.Curated; PMID 14767471]
- JUN+JUNB complex induces transcription of [this gene product] [ExTRI, NTNU.Curated; PMID 14767471]
- JUN+JUND complex induces transcription of [this gene product] [ExTRI, NTNU.Curated; PMID 14767471]
- PGR (Progesterone receptor) induces transcription of [this gene product] [ExTRI, NTNU.Curated; PMID 7679899]
- SOX9 (Transcription factor SOX-9) induces transcription of [this gene product] [ExTRI, NTNU.Curated; PMID 23660500]
- SP1 (Transcription factor Sp1) induces transcription of [this gene product] [DoRothEA-A, ExTRI, HTRI, HTRIdb, TRRUST, DoRothEA confidence A; PMID 10342835]
- SP3 (Transcription factor Sp3) induces transcription of [this gene product] [ExTRI, TRRUST, DoRothEA confidence D; PMID 14767471]
- TBP (TATA-box-binding protein) induces transcription of [this gene product] [TRRUST, DoRothEA confidence D; PMID 11058964]
- hsa-miR-122a;hsa-miR-122 targets the mRNA of [this gene product] [miRTarBase; PMID 37349627]
- Binding partners, no direction known: HK3 [HPRD, SPIKE; PMID 11068878, 16189514]

Intercellular roles and location: ecm, extracellular, intracellular, ligand regulator, secreted

Target: IGFBP4
Identifier: P22692
Protein name: Insulin-like growth factor-binding protein 4